Lipid IV(A) biosynthesis in Chelativorans sp. (strain BNC1)

Class: Glycolipid biosynthesis

Sub-pathway: lipid IV(A) from (3R)-3-hydroxytetradecanoyl-[acyl-carrier-protein] and UDP-N-acetyl-alpha-D-glucosamine
Step 6 of 6: Tetraacyldisaccharide 4'-kinase, gene lpxK (Meso_0439), UniProt Q11L82, EC 2.7.1.130
  a lipid A disaccharide + ATP = a lipid IVA + ADP + H(+) [RHEA:67840]
  Evidence for the pathway: by sequence model
